Reaction: H(+) + ATP + 2-deoxy-alpha-D-ribopyranose = ADP + 2-deoxy-D-ribose 5-phosphate
Mass and charge balanced.
Compounds:
- H(+) (MNXM1; mnx:PROTON), H, charge 1, SMILES [H+]
- ATP (MNXM3; chebi:30616), C10H12N5O13P3, charge -4, SMILES NC1=NC=NC2=C1N=CN2[C@@H]1O[C@H](COP(=O)([O-])OP(=O)([O-])OP(=O)([O-])[O-])[C@@H](O)[C@H]1O
- 2-deoxy-alpha-D-ribopyranose (MNXM731175; chebi:27806), C5H10O4, charge 0, SMILES O[C@@H]1C[C@H](O)[C@H](O)CO1
- ADP (MNXM40333; chebi:456216), C10H12N5O10P2, charge -3, SMILES NC1=NC=NC2=C1N=CN2[C@@H]1O[C@H](COP(=O)([O-])OP(=O)([O-])[O-])[C@@H](O)[C@H]1O
- 2-deoxy-D-ribose 5-phosphate (MNXM732593; chebi:16132), C5H11O7P, charge 0, SMILES O=CC[C@H](O)[C@H](O)COP(=O)(O)O

The same reaction in each source database:
- SABIO-RK: ADP + 2-Deoxy-D-ribose 5-phosphate = ATP + 2-Deoxy-D-ribose

Names: ribokinase
EC numbers: 2.7.1.15 (ribokinase)
Source identifiers: SABIO-RK 375
MetaNetX MNXR126494
